The rostromedial tegmental nucleus (RMTg)–VTA pathway in aversion and reward mechanisms: possible role of endocannabinoids
Endocannabinoids and the Processing of Value-Related Signals. Miriam Melis, et al. Front Pharmacol. 2012;3:7. PMC3270484, F1

The rostromedial tegmental nucleus (RMTg)–VTA pathway in aversion and reward mechanisms: possible role of endocannabinoids. (A) γ-Aminobutyric (GABA) neurons in the RMTg receive a major glutamatergic (GLU) input from lateral habenula (LHb), show phasic activation after aversive stimuli and inhibit ventral tegmental area (VTA) dopamine (DA) neurons. The inset displays oscilloscope traces recorded from a DA neuron inhibited for ∼ 100 ms following RMTg stimulation. The graphs represent rate histograms recorded from RMTg and DA neurons and show increase or decrease in firing rate, respectively, following a painful stimulus (paw pinch). Rate histograms and oscilloscope traces are adapted from Lecca et al. (,). We hypothesize that pauses in DA neuron firing rate, which are known to encode reward omission and punishment, might be mediated by the RMTg and regulated by endocannabinoids (i.e., 2-arachidonoylglycerol, 2-AG) activating presynaptic CB1 receptors. DA neurons receive also important glutamatergic afferents arising from various brain regions. Glutamatergic terminals are also endowed with presynaptic CB1 receptors. (B) Acute drug administration or reinstatement of drug self-administration excite DA neurons and DA release in terminal regions. On the other hand, addicting drugs also inhibit RMTg neurons (Lecca et al., ) and/or suppress RMTg-induced inhibition of DA neurons (Lecca et al., ), contributing to their excitation via a disinhibition mechanism. The oscilloscope traces in the inset show that RMTg-induced inhibition of the same DA neuron as in (A) is attenuated following cannabinoid administration (from Lecca et al., ). Hence, we hypothesize that endocannabinoids might modulate the strength of these inhibitory afferents via long- or short-term forms of synaptic plasticity (such as depolarization-induced suppression of inhibition, DSI or long-term depression of GABA afferents, LTDGABA, respectively). The picture is further complicated, however, by the fact that endocannabinoids also modulate glutamatergic afferents, inducing functionally opposite forms of synaptic plasticity (such as depolarization-induced suppression of excitation, DSE or long-term depression of glutamatergic afferents, LTD).
